MetaCyc pathway: dopamine degradation

5 reactions in ModelSEED biochemistry, ordered through shared intermediates.

1. rxn27002 | RXN6666-9.c | Adenosine 3-5-bisphosphate + H+ + Dopamine 3-O-sulfate => 3-phosphoadenylylsulfate + Dopamine | EC 2.8.2.1
2. rxn02993 | 4-(2-Aminoethyl)-1,2-benzenediol:oxygen oxidoreductase(deaminating)(flavin-containing) | H2O + O2 + Dopamine => NH3 + H2O2 + Protocatechuatealdehyde | EC 1.4.3.21, 1.4.3.4, 1.4.3.6, 1.4.9.2, 1.4.99.4
3. rxn02364 | 3,4-Dihydroxyphenylacetaldehyde:NAD+ oxidoreductase | H2O + NAD + Protocatechuatealdehyde => NADH + 2 H+ + Homoprotocatechuate | EC 1.2.1.29, 1.2.1.3, 1.2.1.5; dG'0 -8.6 +/- 0.4 kcal/mol (eQuilibrator)
4. rxn02367 | S-Adenosyl-L-methionine:catechol O-methyltransferase | S-Adenosyl-L-methionine + Homoprotocatechuate <=> S-Adenosyl-homocysteine + H+ + Homovanillate | EC 2.1.1.25, 2.1.1.6
5. rxn02994 | S-Adenosyl-L-methionine:catechol O-methyltransferase | S-Adenosyl-L-methionine + Dopamine <=> S-Adenosyl-homocysteine + H+ + 3-Methoxytyramine | EC 2.1.1.6

Classes: Amine and Polyamine Degradation; Degradation/Utilization/Assimilation